RHEA:57764: nitroarene dioxygenase

Enzyme classification: EC 1.14.12.23, nitroarene dioxygenase
Equation: 2,6-dinitrotoluene + NADH + O2 = 3-methyl-4-nitrocatechol + nitrite + NAD(+)
Left side:
- 2,6-dinitrotoluene: CHEBI:957; formula C7H6N2O4, charge 0; SMILES Cc1c([N+](=O)[O-])cccc1[N+](=O)[O-]
- NADH [NADH(2−)]: CHEBI:57945; formula C21H27N7O14P2, charge -2; SMILES NC(=O)C1=CN([C@@H]2O[C@H](COP(=O)([O-])OP(=O)([O-])OC[C@H]3O[C@@H](n4cnc5c(N)ncnc54)[C@H](O)[C@@H]3O)[C@@H](O)[C@H]2O)C=CC1
- O2 [dioxygen]: CHEBI:15379; formula O2, charge 0; SMILES O=O
Right side:
- 3-methyl-4-nitrocatechol: CHEBI:142280; formula C7H7NO4, charge 0; SMILES Cc1c([N+](=O)[O-])ccc(O)c1O
- nitrite: CHEBI:16301; formula NO2, charge -1; SMILES O=N[O-]
- NAD(+) [NAD(1−)]: CHEBI:57540; formula C21H26N7O14P2, charge -1; SMILES NC(=O)c1ccc[n+]([C@@H]2O[C@H](COP(=O)([O-])OP(=O)([O-])OC[C@H]3O[C@@H](n4cnc5c(N)ncnc54)[C@H](O)[C@@H]3O)[C@@H](O)[C@H]2O)c1
Reaction SMILES (left to right): CC1=C([N+](=O)[O-])C=CC=C1[N+](=O)[O-].NC(=O)C1=CN([C@@H]2O[C@H](COP(=O)([O-])OP(=O)([O-])OC[C@H]3O[C@@H](N4C=NC5=C4N=CN=C5N)[C@H](O)[C@@H]3O)[C@@H](O)[C@H]2O)C=CC1.O=O>>CC1=C(O)C(O)=CC=C1[N+](=O)[O-].O=N[O-].NC(=O)C1=CC=C[N+]([C@@H]2O[C@H](COP(=O)([O-])OP(=O)([O-])OC[C@H]3O[C@@H](N4C=NC5=C4N=CN=C5N)[C@H](O)[C@@H]3O)[C@@H](O)[C@H]2O)=C1
Status: approved, chemically balanced.
Cross-references: MetaCyc RXN-8825

Literature: PMID:11823201
